A KEGG ortholog group

## Pathways
Ribosome (map03010)

## Functional classification
KEGG Orthology (KO) > Brite Hierarchies > Protein families: genetic information processing > Ribosome
Ribosome > Ribosomal proteins > Mitochondria/ Chloroplast > Large subunit
Ribosome > Ribosomal proteins > Bacteria > Large subunit
Ribosomal proteins [br01610.html] > Ribosomal proteins in prokaryotes and eukaryotes

The ortholog described above: large subunit ribosomal protein L21
KEGG ortholog K02888
Symbol: RP-L21, MRPL21, rplU

## Genes in model organisms
Homo sapiens (human): MRPL21
Mus musculus (house mouse): Mrpl21
Drosophila melanogaster (fruit fly): mRpL21
Caenorhabditis elegans (nematode): mrpl-21
Saccharomyces cerevisiae (budding yeast): MRPL49
Arabidopsis thaliana (thale cress): RPL21C, NFD1
Escherichia coli K-12 MG1655: rplU
Bacillus subtilis subsp. subtilis 168: rplU
Rattus norvegicus (rat): Mrpl21
Danio rerio (zebrafish): mrpl21
Schizosaccharomyces pombe (fission yeast): aco2
Oryza sativa japonica (Japanese rice): 4328932, 4339580
Mycobacterium tuberculosis H37Rv: rplU
Pseudomonas aeruginosa PAO1: rplU
Synechocystis sp. PCC 6803: rpl21

## Cross-references
COG: COG0261
GO: 0005762 0022625

## References
Arnold RJ and Reilly JP. Observation of Escherichia coli ribosomal proteins and their posttranslational modifications by mass spectrometry. Anal Biochem 269:105-12 (1999) doi:10.1006/abio.1998.3077
